DPI8 (SGD:S000028805)
Organism: Saccharomyces cerevisiae S288C
Type: Gene Ontology causal activity model

Annotated activities:
- DPI8 has no recorded biological process [GO_REF:0000015]
- DPI8 has no recorded molecular function [GO_REF:0000015]
Other statements:
- DPI8 (located in mitochondrion) [PMID 24769239]